Organism: Schizosaccharomyces pombe
Source: Gene Ontology annotations (PomBase)

Targets (2):
- sre2 (SPBC354.05c), membrane-tethered transcription factor: target of ubiquitin protein ligase activity, experiment, during or as part of cellular response to hypoxia, SREBP signaling pathway, PMID 21504829; target of ubiquitin protein ligase activity, mutant phenotype, PMID 27655872
- sre1 (SPBC19C2.09), transcription factor Sre1: target of ubiquitin protein ligase activity, mutant phenotype, PMID 27655872

Protein: dsc1
Regulator gene: SPBC947.10, ubiquitin-protein ligase E3
